Reaction: reduced [NADPH--hemoprotein reductase] (MNXM1090405) + ent-sandaracopimaradien-3beta-ol (MNXM145668) + O2 (MNXM735438) = oxidized [NADPH--hemoprotein reductase] (MNXM1090406) + oryzalexin E (MNXM128897) + H2O (WATER)
Not balanced or not checked.
Compounds:
- reduced [NADPH--hemoprotein reductase] (MNXM1090405; rheaG:11964)
- ent-sandaracopimaradien-3beta-ol (MNXM145668; chebi:78255), C20H32O, charge 0, SMILES C=C[C@@]1(C)C=C2CC[C@@H]3C(C)(C)[C@H](O)CC[C@@]3(C)[C@@H]2CC1
- O2 (MNXM735438; chebi:15379), O2, charge 0, SMILES O=O
- oxidized [NADPH--hemoprotein reductase] (MNXM1090406; rheaG:11965)
- oryzalexin E (MNXM128897; chebi:78259), C20H32O2, charge 0, SMILES C=C[C@@]1(C)C=C2CC[C@@H]3C(C)(C)[C@H](O)CC[C@@]3(C)[C@]2(O)CC1
- H2O (WATER; mnx:WATER), H2O, charge 0, SMILES [H]O[H]

The same reaction in each source database:
- Rhea: ent-sandaracopimaradien-3beta-ol + reduced [NADPH--hemoprotein reductase] + O2 = oryzalexin E + oxidized [NADPH--hemoprotein reductase] + H2O + H(+)

Names: oryzalexin E synthase
EC numbers: 1.14.14.122 (oryzalexin E synthase)
Source identifiers: Rhea 41468
MetaNetX MNXR168007
